Type: synthetic organic

Targets:
- MMP14 [MMP14] (inhibitor, inhibition; pKi 8.4; human; PMID 23631440)
- MMP9 [MMP9] (inhibitor, inhibition; pKi 8.8; human; PMID 23631440)

Ligand: compound 29e [PMID: 23631440]